PPARD, peroxisome proliferator-activated receptor delta (Macaca mulatta)

Lipid-related gene in the LIPID MAPS Proteome Database (LMP014661). Gene ID 718861.

Alternate names: peroxisome proliferator-activated receptor delta;
Map Location: chromosome:4